Pathway figure: The mitochondrial inner membrane protein MPV17 prevents uracil accumulation in mitochondrial DNA
Paper: The mitochondrial inner membrane protein MPV17 prevents uracil accumulation in mitochondrial DNA. Judith R. Alonzo, et al. J Biol Chem. 2018 Dec 28;293(52):20285-20294. PMC6311524, F1
Candidate Homo sapiens genes, from OCR of the figure and alias matching: MTHFD2, TYMS, SHMT2, DMGDH, SARDH, MTHFR, MTR, DHFR

Caption: FOCM. One-carbon metabolism is required for the synthesis of purines, dTMP, and methionine. The hydroxymethyl group of serine is a major source of 1C units, which are generated in the mitochondria in the form of formate via SHMT2 or in the cytoplasm through the activity of SHMT1 or SHMT2α. Mitochondria-derived formate can enter the cytoplasm and function as a one-carbon unit for folate metabolism. The synthesis of dTMP occurs in the nucleus and mitochondria. At S phase, the enzymes of the dTMP synthesis pathway undergo SUMO-dependent translocation to the nucleus. The remethylation of homocysteine to methionine by methionine synthase (MTR) requires vitamin B12. The one carbon is labeled in boldface type. The inset shows the thymidylate synthesis cycle, which involves the enzymes SHMT1, SHMT2α, TYMS, and DHFR. MTHFR, methylenetetrahydrofolate reductase; MTHFD1, methylene THF dehydrogenase; GAR Tfase, glycinamide ribonucleotide transformylase; AICAR Tfase, aminoimidazolecarboxamide ribonucleotide transformylase; GCS, glycine cleavage system.
